palmitate biosynthesis I (animals)

Organism: Mus musculus
Source: MouseCyc (gene list; steps from MetaCyc)

Reaction steps:
1. an acetoacetyl-[acp domain within a fatty acid synthase] + NADPH + H+ => a (3R)-3-hydroxybutanoyl-[acp domain within a fatty acid synthase] + NADP+ (EC 2.3.1.85, 2.3.1.86; RXN66-614)
2. a (3R)-3-hydroxybutanoyl-[acp domain within a fatty acid synthase] => a (2E)-but-2-enoyl-[acp domain within a fatty acid synthase] + H2O (EC 2.3.1.85, 2.3.1.86; RXN66-616)
3. a (2E)-but-2-enoyl-[acp domain within a fatty acid synthase] + NADPH + H+ => a butanoyl-[acp domain within a fatty acid synthase] + NADP+ (EC 2.3.1.86, 2.3.1.85; RXN66-617)
4. a butanoyl-[acp domain within a fatty acid synthase] + malonyl-CoA + H+ => a 3-oxohexanoyl-[acp domain within a fatty acid synthase] + CO2 + coenzyme A (EC 2.3.1.85, 2.3.1.86; RXN66-618)
5. a 3-oxohexanoyl-[acp domain within a fatty acid synthase] + NADPH + H+ => a (3R)-3-hydroxyhexanoyl-[acp domain within a fatty acid synthase] + NADP+ (EC 2.3.1.85, 2.3.1.86; RXN66-619)
6. a (3R)-3-hydroxyhexanoyl-[acp domain within a fatty acid synthase] => a (2E)-hex-2-enoyl-[acp domain within a fatty acid synthase] + H2O (EC 2.3.1.85, 2.3.1.86; RXN66-620)
7. a (2E)-hex-2-enoyl-[acp domain within a fatty acid synthase] + NADPH + H+ => a hexanoyl-[acp domain within a fatty acid synthase] + NADP+ (EC 2.3.1.86, 2.3.1.85; RXN66-621)
8. a hexanoyl-[acp domain within a fatty acid synthase] + malonyl-CoA + H+ => a 3-oxooctanoyl-[acp domain within a fatty acid synthase] + CO2 + coenzyme A (EC 2.3.1.85, 2.3.1.86; RXN66-622)
9. a 3-oxooctanoyl-[acp domain within a fatty acid synthase] + NADPH + H+ => a (3R)-3-hydroxyoctanoyl-[acp domain within a fatty acid synthase] + NADP+ (EC 2.3.1.85, 2.3.1.86; RXN66-623)
10. a (3R)-3-hydroxyoctanoyl-[acp domain within a fatty acid synthase] => a (2E)-oct-2-enoyl-[acp domain within a fatty acid synthase] + H2O (EC 2.3.1.85, 2.3.1.86; RXN66-624)
11. a (2E)-oct-2-enoyl-[acp domain within a fatty acid synthase] + NADPH + H+ => an octanoyl-[acp domain within a fatty acid synthase] + NADP+ (EC 2.3.1.86, 2.3.1.85; RXN66-625)
12. an octanoyl-[acp domain within a fatty acid synthase] + malonyl-CoA + H+ => a 3-oxodecanoyl-[acp domain within a fatty acid synthase] + CO2 + coenzyme A (EC 2.3.1.85, 2.3.1.86; RXN66-626)
13. a 3-oxodecanoyl-[acp domain within a fatty acid synthase] + NADPH + H+ => a (3R)-3-hydroxydecanoyl-[acp domain within a fatty acid synthase] + NADP+ (EC 2.3.1.85, 2.3.1.86; RXN66-627)
14. a (3R)-3-hydroxydecanoyl-[acp domain within a fatty acid synthase] => a (2E)-dec-2-enoyl-[acp domain within a fatty acid synthase] + H2O (EC 2.3.1.85, 2.3.1.86; RXN66-628)
15. a (2E)-dec-2-enoyl-[acp domain within a fatty acid synthase] + NADPH + H+ => a decanoyl-[acp domain within a fatty acid synthase] + NADP+ (EC 2.3.1.86, 2.3.1.85; RXN66-629)
16. a decanoyl-[acp domain within a fatty acid synthase] + malonyl-CoA + H+ => a 3-oxododecanoyl-[acp domain within a fatty acid synthase] + CO2 + coenzyme A (EC 2.3.1.85, 2.3.1.86; RXN66-630)
17. a 3-oxododecanoyl-[acp domain within a fatty acid synthase] + NADPH + H+ => a (3R)-3-hydroxydodecanoyl-[acp domain within a fatty acid synthase] + NADP+ (EC 2.3.1.85, 2.3.1.86; RXN66-631)
18. a (3R)-3-hydroxydodecanoyl-[acp domain within a fatty acid synthase] => a (2E)-dodec-2-enoyl-[acp domain within a fatty acid synthase] + H2O (EC 2.3.1.85, 2.3.1.86; RXN66-632)
19. a (2E)-dodec-2-enoyl-[acp domain within a fatty acid synthase] + NADPH + H+ => a dodecanoyl-[acp domain within a fatty acid synthase] + NADP+ (EC 2.3.1.86, 2.3.1.85; RXN66-633)
20. a dodecanoyl-[acp domain within a fatty acid synthase] + malonyl-CoA + H+ => a 3-oxotetradecanoyl-[acp domain within a fatty acid synthase] + CO2 + coenzyme A (EC 2.3.1.85, 2.3.1.86; RXN66-635)
21. a 3-oxotetradecanoyl-[acp domain within a fatty acid synthase] + NADPH + H+ => a (3R)-3-hydroxytetradecanoyl-[acp domain within a fatty acid synthase] + NADP+ (EC 2.3.1.85, 2.3.1.86; RXN66-636)
22. a (3R)-3-hydroxytetradecanoyl-[acp domain within a fatty acid synthase] => a (2E)-tetradec-2-enoyl-[acp domain within a fatty acid synthase] + H2O (EC 2.3.1.85, 2.3.1.86; RXN66-637)
23. a (2E)-tetradec-2-enoyl-[acp domain within a fatty acid synthase] + NADPH + H+ => a myristoyl-[acp domain within a fatty acid synthase] + NADP+ (EC 2.3.1.86, 2.3.1.85; RXN66-638)
24. a myristoyl-[acp domain within a fatty acid synthase] + malonyl-CoA + H+ => a 3-oxohexadecanoyl-[acp domain within a fatty acid synthase] + CO2 + coenzyme A (EC 2.3.1.85, 2.3.1.86; RXN66-639)
25. a 3-oxohexadecanoyl-[acp domain within a fatty acid synthase] + NADPH + H+ => a (3R)-3-hydroxyhexadecanoyl-[acp domain within a fatty acid synthase] + NADP+ (EC 2.3.1.85, 2.3.1.86; RXN66-640)
26. a (3R)-3-hydroxyhexadecanoyl-[acp domain within a fatty acid synthase] => a (2E)-hexadec-2-enoyl-[acp domain within a fatty acid synthase] + H2O (EC 2.3.1.85, 2.3.1.86; RXN66-641)
27. a (2E)-hexadec-2-enoyl-[acp domain within a fatty acid synthase] + NADPH + H+ => a palmitoyl-[acp domain within a fatty acid synthase] + NADP+ (EC 2.3.1.85, 2.3.1.86; RXN66-642)
28. a palmitoyl-[acp domain within a fatty acid synthase] + coenzyme A => palmitoyl-CoA + a holo-[acyl carrier protein] domain within a fatty acid synthase (EC 2.3.1; RXN66-644)
29. a palmitoyl-[acp domain within a fatty acid synthase] + H2O => palmitate + a holo-[acyl carrier protein] domain within a fatty acid synthase + H+ (EC 3.1.2.14; RXN66-643)
   follows step 27
30. a dodecanoyl-[acp domain within a fatty acid synthase] + coenzyme A => lauroyl-CoA + a holo-[acyl carrier protein] domain within a fatty acid synthase (EC 2.3.1; RXN-21717)
   follows step 19
31. a dodecanoyl-[acp domain within a fatty acid synthase] + H2O => a holo-[acyl carrier protein] domain within a fatty acid synthase + laurate + H+ (EC 3.1.2.21; RXN66-634)
   follows step 19

Genes (2): Cbr4, Fasn

Identifier: PWY-5994
Synonyms: palmitic acid biosynthesis I; de novo lipogenesis; palmitate biosynthesis I (animals and fungi, cytoplasm)
Pathway class: Palmitate Biosynthesis
Part of: superpathway of mycolate biosynthesis
Linked pathways: an acetoacetyl-[acp domain within a fatty acid synthase] -> fatty acid biosynthesis initiation (animals and fungi, cytoplasm); a palmitoyl-[acp domain within a fatty acid synthase] -> stearate biosynthesis; palmitoyl-CoA -> palmitoleate biosynthesis; a palmitoyl-[acp] -> stearate biosynthesis; an octanoyl-[acp] -> lipoate biosynthesis and incorporation I
Expected taxonomic range: Corynebacterineae; Opisthokonta
References: PMID 17112527, 700134, 7831398, 12654921, 11094259, 10446384, 16477801, 2669958, 15952903, 12882974

Summary (from the reference record of this pathway):
General Background

Fatty acids are key building blocks for the phospholipid components of cell membranes and are determinants of intracellular communication, in the form of lipid second messengers [PMID 11094259], and fatty acyl moieties of proteins that modify their location and function [PMID 10446384].

There are two basic types of fatty acid (FAS) biosynthesis mechanisms, named type I and type II. The type I system is found in mammals and lower eukaryotes. The mammalian system consists of a single gene product that contains all of the reaction centers required to produce a fatty acid (see fatty acid synthase from Homo sapiens), while the system of lower eukaryotes (such as yeast) consists of two genes, whose polypeptide products combine to form a multifunctional complex (see fatty acid synthase from Saccharomyces cerevisiae).

Type II systems are found in bacteria, plants [PMID 15952903], parasites of the Apicomplexa phylum [PMID 17112527] and mitochondria [PMID 12882974, 12654921]. The reactions in these systems are catalyzed by a series of individual soluble proteins that are each encoded by a discrete gene, and the pathway intermediates are transferred between the enzymes as thioesters of a holo-[acyl-carrier protein].

A major difference between the two pathways is that the type I systems accept malonyl-CoA as the source of two-carbon units, while the type II systems accept a malonyl-[acp]. The pathway catalyzed by the type II systems is available at palmitate biosynthesis II (bacteria and plants).

About This Pathway

Mammalian fatty acid synthase enzymes are homodimers whose gigantic subunits (about 240 kDa) are encoded by a single gene [PMID 700134]. Each subunit is multifunctional protein, whose main function is to catalyze the synthesis of palmitate from acetyl-CoA and malonyl-CoA in the presence of NADPH. The two subunits are arranged in a head to tail fashion, and each subunit contains, in addition to an acyl-carrier-protein (acp) domain, additional domains that catalyze 7 different catalytic activities.

The complex catalyzes seven successive cycles, and the final product is palmitoyl-CoA. Although small amounts of stearate are sometimes formed through the actions of FAS, the process generally stops at 16 carbons, and palmitate is released from the ACP moiety [PMID 16477801].

A general description of the reactions catalyzed by the mammalian fatty acid synthase complex is provided by EC reaction 2.3.1.85:

acetyl-CoA + n malonyl-CoA + 2n NADPH + 2n H+ = a long-chain fatty acid + n CO2 + (n+1) coenzyme A + 2n NADP+

The sum of reactions catalyzed by the yeast enzyme is described by EC reaction 2.3.1.86:

acetyl-CoA + n malonyl-CoA + 2n NADPH + 4n H+ = a long-chain acyl-CoA + n CO2 + n coenzyme A + 2n NADP+

Palmitate is one of the most common saturated fatty acids found in animals and plants. It was discovered by Edmond Fremy in 1840 in saponified palm oil, of which it is a major component, hence its name.

Insulin, 3,5,3'-triiodo-L-thyronine, glucocorticoids, and D-glucose induce de novo lipogenesis, while C20 PUFAs (polyunsaturated fatty acids), glucagon, and (R)-adrenaline suppress it [PMID 7831398].
